Relations of Homo sapiens TRIP6 in Comparative Toxicogenomics Database, through Pathway Commons
Gene-to-gene relations here were derived automatically, often by joining two papers through a shared chemical. They need not mean that one gene acts on the other.

TRIP6 has its expression controlled by NOG [PMID 27188386].
TRIP6 has its state changed by OGA.
TRIP6 is affected by FR900359 [PMID 37730182]; N(alpha)-methyl-L-tryptophan [PMID 31054353]; Selenium [PMID 19244175]; Vitamin E [PMID 19244175]; aflatoxin B1 [PMID 20106945]; aristolochic acid A [PMID 33212167]; benzo[a]pyrene [PMID 27901495, 32234424]; bisphenol A [PMID 37567409]; chloropicrin [PMID 26352163]; cobalt dichloride [PMID 19376846]; cyclosporin A [PMID 20106945, 27989131]; diethylstilbestrol [PMID 36621641]; dorsomorphin [PMID 27188386]; doxorubicin [PMID 29803840]; enzyme inhibitor [PMID 23301498]; ethyl methanesulfonate [PMID 23649840]; formaldehyde [PMID 23649840]; hydralazine [PMID 17183730]; ivermectin [PMID 32959892]; methyl methanesulfonate [PMID 23649840]; methylmercury chloride [PMID 28001369]; ozone [PMID 35430440]; paracetamol [PMID 21420995, 33387578]; phenylmercury acetate [PMID 26272509, 27188386]; ribonucleotide.
TRIP6 is affected by tert-butyl hydroperoxide [PMID 15336504]; troglitazone [PMID 19140230]; valproic acid [PMID 17183730, 17292431, 25064622, 25979313, 29154799].